# Zur regulon

Organism: Streptomyces coelicolor A3(2)
Source: RegPrecise 3
Regulator type: Transcription factor
Regulation mode: repressor
Size: 16 genes in 5 operons
Method: comparative genomics reconstruction; positions are relative to the first gene's start codon

Regulated operons:
- znuA-znuC-znuB-zur. Sites: TGTTGACAACGGTTTCCATAT at -39 (score 5.2); TGTTGAAAATGAGTGTCATGA at -17 (score 5.2). Genes: znuA (SCO2505): Zinc ABC transporter, periplasmic-binding protein ZnuA; znuC (SCO2506): Zinc ABC transporter, ATP-binding protein ZnuC; znuB (SCO2507): Zinc ABC transporter, inner membrane permease protein ZnuB; zur (SCO2508): Zinc uptake regulation protein Zur.
- rpmB2-rpsN2-SCE9.38. Site: TACTGAAAATGAATTCCATTA at -62 (score 5.6). Genes: rpmB2 (SCO3429): LSU ribosomal protein L28p; rpsN2 (SCO3430): SSU ribosomal protein S14p (S29e); SCE9.38 (SCO3431): possible membrane protein.
- rpmG2-rpmE2-yciC-rpsR2. Site: TAATGGAATTCATTTTCAGTA at -31 (score 5.6). Genes: rpmG2 (SCO3428): LSU ribosomal protein L33p; rpmE2 (SCO3427): LSU ribosomal protein L31p; yciC (SCO3426): Putative metal chaperone, involved in Zn homeostasis, GTPase of COG0523 family; rpsR2 (SCO3425): SSU ribosomal protein S18p.
- rpmF2. Site: ACATGAACATCGTTTTCATGT at -56 (score 4.6). Genes: rpmF2 (SCO0436): LSU ribosomal protein L32p.
- znuB2-SCO00474-znuA2-SCO0472. Site: TGTTGAACATGATTTTCATTG at -34 (score 5.1). Genes: znuB2 (SCO0475): Zinc ABC transporter, inner membrane permease protein ZnuB; SCO00474 (SCO0474): WD40/YVTN repeat-like-containing domain; znuA2 (SCO0473): Zinc ABC transporter, periplasmic-binding protein ZnuA; SCO0472: WD40/YVTN repeat-like-containing domain.

Biological process: Zinc homeostasis
Effector: Zinc ion, (Zn2+)
Regulator family: FUR
Regulator locus tag: SCO2508
Regulog: Zur - Actinobacteria
